OptFlux repository model iAL1006: Fructose and mannose metabolism
Organism: an organism that the file does not name
17 reactions and 26 genes.

- H2O_H2O + D-mannitol 1-phosphate_C6H15O9P => phosphate_H3O4P + D-mannitol_C6H14O6 in the cytosol. D-mannitol-1-phosphate phosphohydrolase (EC 3.1.3.22), no gene assigned.
- D-fructose_C6H12O6 + NADPH_C21H30N7O17P3 <=> D-mannitol_C6H14O6 + NADP(+)_C21H28N7O17P3 in the cytosol. D-mannitol:NADP+ 2-oxidoreductase (EC 1.1.1.138), encoded by Pc20g06320 or Pc24g02140.
- D-fructose_C6H12O6 + NADH_C21H29N7O14P2 <=> D-mannitol_C6H14O6 + NAD(+)_C21H27N7O14P2 in the cytosol. D-mannitol:NAD+ 2-oxidoreductase (EC 1.1.1.67), encoded by Pc22g09390.
- NAD(+)_C21H27N7O14P2 + L-iditol_C6H14O6 => NADH_C21H29N7O14P2 + L-sorbose_C6H12O6 in the cytosol. L-iditol:NAD+ 2-oxidoreductase (EC 1.1.1.14), encoded by Pc16g12970.
- NADH_C21H29N7O14P2 + L-sorbose_C6H12O6 => D-sorbitol_C6H14O6 + NAD(+)_C21H27N7O14P2 in the cytosol. D-sorbitol dehydrogenase (acceptor) (EC 1.1.99.21), encoded by Pc16g12970.
- D-mannitol 1-phosphate_C6H15O9P + NAD(+)_C21H27N7O14P2 <=> NADH_C21H29N7O14P2 + beta-D-fructofuranose 6-phosphate_C6H13O9P in the cytosol. D-mannitol-1-phosphate:NAD+ 5-oxidoreductase (EC 1.1.1.17), encoded by Pc22g20800.
- beta-D-fructofuranose 6-phosphate_C6H13O9P <=> D-mannose 6-phosphate_C6H13O9P in the cytosol. D-mannose-6-phosphate aldose-ketose-isomerase (EC 5.3.1.8), encoded by Pc13g12020 or Pc13g08170.
- D-mannose 1-phosphate_C6H13O9P <=> D-mannose 6-phosphate_C6H13O9P in the cytosol. D-mannose 6-phosphate 1,6-phosphomutase (EC 5.4.2.8), encoded by Pc14g01430.
- ATP_C10H16N5O13P3 + beta-D-fructofuranose 6-phosphate_C6H13O9P => D-fructose 2,6-bisphosphate_C6H14O12P2 + ADP_C10H15N5O10P2 in the cytosol. ATP:D-fructose-6-phosphate 2-phosphotransferase (EC 2.7.1.105), encoded by Pc22g11450 or Pc12g04520.
- H2O_H2O + D-fructose 2,6-bisphosphate_C6H14O12P2 => phosphate_H3O4P + beta-D-fructofuranose 6-phosphate_C6H13O9P in the cytosol. beta-D-fructose-2,6-bisphosphate 2-phosphohydrolase (EC 3.1.3.46), encoded by Pc20g01550.
- GDP_C10H15N5O11P2 + D-mannose 1-phosphate_C6H13O9P <=> phosphate_H3O4P + GDP-mannose_C16H25N5O16P2 in the cytosol. GDP:D-mannose-1-phosphate guanylyltransferase (EC 2.7.7.22), encoded by Pc22g06040.
- GDP-mannose_C16H25N5O16P2 => GDP_C10H15N5O11P2 + mannans_C6H10O5 in the cytosol. UDP-glucose glycoprotein glucosyltransferase (EC 2.4.1.-), encoded by Pc12g16320.
- H2O_H2O + mannans_C6H10O5 => D-mannose_C6H12O6 in the cytosol. beta-D-mannan hydrolases (EC 3.2.1.78), encoded by (Pc12g07900 or Pc21g05470) or Pc21g14050.
- D-mannose_C6H12O6 + ATP_C10H16N5O13P3 => D-mannose 6-phosphate_C6H13O9P + ADP_C10H15N5O10P2 in the cytosol. ATP:D-mannose 6-phosphotransferase (EC 2.7.1.1), encoded by ((Pc20g13040 or Pc22g08480) or Pc21g02550) or Pc21g20770.
- D-sorbitol_C6H14O6 + NAD(+)_C21H27N7O14P2 => D-fructose_C6H12O6 + NADH_C21H29N7O14P2 in the cytosol. D-glucitol:NAD+ 2-oxidoreductase (EC 1.1.1.14), encoded by (((Pc12g02470 or Pc16g10230) or Pc16g10990) or Pc21g11540) or Pc21g19650.
- D-fructose_C6H12O6 + ATP_C10H16N5O13P3 => beta-D-fructofuranose 6-phosphate_C6H13O9P + ADP_C10H15N5O10P2 in the cytosol. ATP:D-fructose 6-phosphotransferase (EC 2.7.1.1), encoded by ((Pc20g13040 or Pc22g08480) or Pc21g02550) or Pc21g20770.
- D-mannose 1-phosphate_C6H13O9P + GTP_C10H16N5O14P3 => GDP-mannose_C16H25N5O16P2 + diphosphate_H4O7P2 in the cytosol. GTP:alpha-D-mannose-1-phosphate guanylyltransferase (EC 2.7.7.13), encoded by Pc12g09190.

Genes: Pc16g12970, Pc13g12020, Pc13g08170, Pc20g06320, Pc24g02140, Pc20g13040, Pc22g08480, Pc21g02550, Pc21g20770, Pc22g09390, Pc22g20800, Pc12g07900, Pc21g05470, Pc21g14050, Pc12g02470, Pc16g10230, Pc16g10990, Pc21g11540, Pc21g19650, Pc12g16320, Pc22g06040, Pc12g09190, Pc14g01430, Pc20g01550, Pc22g11450, Pc12g04520